threo-3-hydroxy-D-aspartate ammonia-lyase
KEGG ortholog K20757
Symbol: dthadh
EC: 4.3.1.27

[Functional classification]
* KEGG Orthology (KO) > Not Included in Pathway or Brite > Unclassified: metabolism > Enzymes with EC numbers
* Enzymes > 4. Lyases > 4.3  Carbon-nitrogen lyases > 4.3.1  Ammonia-lyases > 4.3.1.27  threo-3-hydroxy-D-aspartate ammonia-lyase

[Cross-references]
* COG: COG3616

[References]
* Maeda T et al. Purification, characterization and amino acid sequence of a novel enzyme, D-threo-3-hydroxyaspartate dehydratase, from Delftia sp. HT23. J Biochem 148:705-12 (2010) doi:10.1093/jb/mvq106
